Disease: Rhabdomyosarcoma
KEGG disease H00037
Category: Cancer

Rhabdomyosarcomas (RMSs) are soft tissue sarcomas that are one of the most common neoplasms in children and adolescents. RMSs are presumed to be associated with the skeletal muscle lineage, although those tumors can be present in organs histologically lacking skeletal muscle, like prostate, urinary bladder or gallbladder. RMS is divided into two major subtypes: embryonal (ERMS) and alveolar (ARMS). Alveolar rhabdomyosarcoma (ARMS) is a pediatric sarcoma that typically occurs in older children predominantly arising in the trunk and extremities, and exhibits a worse prognosis than other types of RMSs. ARMS is associated with 2;13 or 1;13 chromosomal translocations, which generate PAX3-FOXO1A and PAX7-FOXO1A fusion products, respectively. These translocations result in altered expression, function, and subcellular localization of the fusion products relative to the wild-type proteins, and ultimately contribute to oncogenic behavior by modifying growth, differentiation, and apoptosis pathways.

Genes:
PAX3-FOXO1 (translocation) (paired box 3; forkhead box O1)
PAX7-FOXO1 (translocation) (paired box 7; forkhead box O1)
MDM2 (amplification) (MDM2 proto-oncogene)
SLC22A18 (solute carrier family 67 member 1)
DICER1 (dicer 1, ribonuclease III)

Drugs:
Vincristine sulfate
Dactinomycin

Parent group:
Solid tumor
Soft tissue sarcomas

Subgroups:
Alveolar rhabdomyosarcoma
Embryonal rhabdomyosarcoma

Classification:
Human diseases in ICD-11 classification > 02 Neoplasms > Malignant neoplasms, except primary neoplasms of lymphoid, haematopoietic, central nervous system or related tissues > Malignant neoplasms, stated or presumed to be primary, of specified sites, except of lymphoid, haematopoietic, central nervous system or related tissues > Malignant mesenchymal neoplasms > 2B55  Rhabdomyosarcoma, primary site
Cancer-associated carbohydrates [br08441.html]

Cross-references:
ICD-11: 2B55
MeSH: D018232
OMIM: 268210 180295 268220

References:
Charytonowicz E et al. Alveolar rhabdomyosarcoma: is the cell of origin a mesenchymal stem cell? Cancer Lett 279:126-36 (2009) doi:10.1016/j.canlet.2008.09.039
Xia SJ et al. Molecular pathogenesis of rhabdomyosarcoma. Cancer Biol Ther 1:97-104 (2002) doi:10.4161/cbt.51
Letson GD and Muro-Cacho CA. Genetic and molecular abnormalities in tumors of the bone and soft tissues. Cancer Control 8:239-51 (2001) PMID:11378650 [gene, tumor type]
Helman LJ and Meltzer P. Mechanisms of sarcoma development. Nat Rev Cancer 3:685-94 (2003) doi:10.1038/nrc1168
Fisher C. Current aspects of the pathology of soft tissue sarcomas. Semin Radiat Oncol 9:315-27 (1999) doi:10.1053/SRAO00900315
Krskova L et al. Rhabdomyosarcoma: molecular diagnostics of patients classified by morphology and immunohistochemistry with emphasis on bone marrow and purged peripheral blood progenitor cells involvement. Virchows Arch 448:449-58 (2006) PMID:16365729 [PAX3-FOXO1 PAX7-FOXO1]
Kikuchi K et al. MDM2 Amplification and PI3KCA Mutation in a Case of Sclerosing Rhabdomyosarcoma. Sarcoma 2013:520858 (2013) PMID:23766666 [MDM2]
Albrecht S et al. Allelic loss but absence of mutations in the polyspecific transporter gene BWR1A on 11p15.5 in hepatoblastoma. Int J Cancer 111:627-32 (2004) PMID:15239143 [SLC22A18]
Foulkes WD et al. Extending the phenotypes associated with DICER1 mutations. Hum Mutat 32:1381-4 (2011) PMID:21882293 [DICER1]
